Amino Acids (Arginine) in Methanothermobacter thermautotrophicus str. Delta H
Subsystem of Casini2022 - genome scale metabolic model (iMTD22IC) of Methanothermobacter thermautotrophicus Delta H (BioModels MODEL2211290001), a genome-scale metabolic model of Methanothermobacter thermautotrophicus str. Delta H. It holds 8 reactions and 7 genes.

1. ArgJ: N-acetylglutamate synthase, EC 2.3.1.1
   Acetyl-CoA + L-Glutamate <-> N-Acetyl-L-glutamate + Coenzyme A, CoA-SH + Intracellular proton, H+_c  (cytosol)
   Genes: ISG35_00825
   KEGG R00259

2. ArgB: Acetylglutamate kinase, EC 2.7.2.8
   N-Acetyl-L-glutamate + ATP -> N-Acetyl-L-glutamyl 5-phosphate + ADP  (cytosol)
   Genes: ISG35_00830
   KEGG R02649

3. ArgC: N-acetyl-gamma-glutamyl-phosphate reductase, EC 1.2.1.38
   N-Acetyl-L-glutamyl 5-phosphate + Intracellular proton, H+_c + NADPH <-> N-Acetyl-L-glutamate 5-semialdehyde, 2-Acetamido-5-oxopentanoate + NADP+, coenzyme II + Phosphate  (cytosol)
   Genes: ISG35_03970
   KEGG R03443

4. ArgD: Acetylornithine transaminase, EC 2.6.1.11
   N-Acetyl-L-glutamate 5-semialdehyde, 2-Acetamido-5-oxopentanoate + L-Glutamate <-> N2-Acetyl-L-ornithine, N-Acetylornithine + 2-Oxoglutarate  (cytosol)
   Genes: ISG35_06375
   KEGG R02283

5. ArgJ: Ornithine transacetylase, N2-Acetyl-L-ornithine:L-glutamate N-acetyltransferase, EC 2.3.1.35
   N2-Acetyl-L-ornithine, N-Acetylornithine + L-Glutamate <-> N-Acetyl-L-glutamate + L-Ornithine, (S)-2,5-Diaminopentanoate  (cytosol)
   Genes: ISG35_00825
   KEGG R02282

6. ArgF: Ornithine carbamoyltransferase, EC 2.1.3.3
   Carbamoyl phosphate + L-Ornithine, (S)-2,5-Diaminopentanoate <-> L-Citrulline + Intracellular proton, H+_c + Phosphate  (cytosol)
   Genes: ISG35_06900
   KEGG R01398

7. ArgG: Argininosuccinate synthase, EC 6.3.4.5
   L-Aspartate + ATP + L-Citrulline -> AMP + N(omega)-(L-Arginino)succinate, L-Argininosuccinate + 2 Intracellular proton, H+_c + Diphosphate  (cytosol)
   Genes: ISG35_05980
   KEGG R01954

8. ArgH: Argininosuccinate lyase, EC 4.3.2.1
   N(omega)-(L-Arginino)succinate, L-Argininosuccinate <-> L-Arginine + Fumarate, Fumaric acid  (cytosol)
   Genes: ISG35_01235
   KEGG R01086